Organism: Coprothermobacter proteolyticus (strain ATCC 35245 / DSM 5265 / OCM 4 / BT)

Member: D-alanine--D-alanine ligase, gene ddl (COPRO5265_0677), UniProt B5Y8C8, EC 6.3.2.4
  2 D-alanine + ATP = D-alanyl-D-alanine + ADP + phosphate + H(+) [RHEA:11224]
  Cofactors: Mg(2+), Mn(2+)
  Location: Cytoplasm
  Function: Cell wall formation.
  Evidence for the pathway: by sequence model
Member: UDP-N-acetylglucosamine 1-carboxyvinyltransferase, gene murA (COPRO5265_0719), UniProt B5Y8H0, EC 2.5.1.7
  phosphoenolpyruvate + UDP-N-acetyl-alpha-D-glucosamine = UDP-N-acetyl-3-O-(1-carboxyvinyl)-alpha-D-glucosamine + phosphate [RHEA:18681]
  Location: Cytoplasm
  Evidence for the pathway: by sequence model

Pathway: peptidoglycan biosynthesis (cell wall biogenesis) in Coprothermobacter proteolyticus (strain ATCC 35245 / DSM 5265 / OCM 4 / BT).
